A human signalling or metabolic network element (an asterisk marks a variant)

## Definition
USP8* -> EGFR -> ERK1/2 -> ACTH

## Steps
Step 1: USP8* activates EGFR.
Step 2: EGFR activates ERK1/2 (MAPK1, MAPK3).
Step 3: ERK1/2 activates ACTH (POMC).

## Variants
  9101v1 (USP8*)  USP8 mutation

## Genes
  USP8; ubiquitin specific peptidase 8 (GeneID 9101)
  EGFR; epidermal growth factor receptor (GeneID 1956)
  MAPK1; mitogen-activated protein kinase 1 (GeneID 5594)
  MAPK3; mitogen-activated protein kinase 3 (GeneID 5595)
  POMC; proopiomelanocortin (GeneID 5443)

The network described above: Mutation-activated USP8 to EGFR-ERK-ACTH signaling pathway
KEGG network element N00319, Homo sapiens
Type: Variant

## Network maps
  CRH-ACTH-cortisol signaling (nt06310)
  Cushing syndrome (nt06360)

## Pathways
  Cushing syndrome (hsa04934)

## Diseases
  Cushing syndrome (H01431)
  Pituitary adenomas (H01102)

## References
  Albani A et al. Genetics of Cushing's disease. Clin Endocrinol (Oxf) 88:3-12 (2018) doi:10.1111/cen.13457
  Kaiser UB. Cushing's disease: towards precision medicine. Cell Res 25:649-50 (2015) doi:10.1038/cr.2015.53
  Theodoropoulou M et al. Decoding the genetic basis of Cushing's disease: USP8 in the spotlight. Eur J Endocrinol 173:M73-83 (2015) doi:10.1530/EJE-15-0320
  Reincke M et al. Mutations in the deubiquitinase gene USP8 cause Cushing's disease. Nat Genet 47:31-8 (2015) doi:10.1038/ng.3166
